Pathway figure: The Wnt-IFN signaling intersection
Paper: A MicroRNA Screen Identifies the Wnt Signaling Pathway as a Regulator of the Interferon Response during Flavivirus Infection. Jessica L. Smith, et al. J Virol. 2017 Apr 15;91(8):e02388-16. PMC5375670, FIG 7
Possible Homo sapiens genes, matched automatically to the figure's text: WNT10A, WNT6, WNT2, WNT3A, WNT3, WNT5A, WNT5B, WNT9B, WNT7A, WNT11, IKBKE, IKBKG, WNT1, WNT8B, WNT2B, WNT9A, WNT4, IRF3, WNT7B, WNT8A, TBK1, WNT16, WNT10B

Caption: Model of the Wnt-IFN signaling intersection. Innate activation by viral infection or dsRNA treatment (via Toll-like or RIG-I-like receptors) induces TBK1 phosphorylation (a), subsequent IRF3 phosphorylation/homodimerization (b), and translocation into the nucleus, where it induces the transcription of type I IFNs and interferon-stimulated genes (c). Simultaneous activation of the Wnt signaling pathway by viral infection (d) culminates in the repression of GSK3b phosphorylation (e), which feeds back positively into the IFN signaling pathway through interactions with TBK1 (f). The intersection between these two pathways suggests that the Wnt pathway can function to modulate the host inflammatory response as a way of controlling innate signaling. Inhibition of Wnt signaling by miR-34 (g) results in enhanced signaling through IRF3, promoting an antiviral state in the cell. IKK, IκB kinase.
